Reaction: hexadecanoate (MNXM108) + Deacylated-(phosphoethanolaminyl-dimannosyl),(phosphoethanolaminyl)-mannosyl-glucosaminyl-acylphosphatidylinositol (MNXM164725) = (phosphoethanolaminyl-dimannosyl),(phosphoethanolaminyl)-mannosyl-glucosaminyl-acylphosphatidylinositol (MNXM163986) + H2O (WATER)
Not balanced or not checked.
Compounds:
- hexadecanoate (MNXM108; chebi:7896), C16H31O2, charge -1, SMILES CCCCCCCCCCCCCCCC(=O)[O-]
- Deacylated-(phosphoethanolaminyl-dimannosyl),(phosphoethanolaminyl)-mannosyl-glucosaminyl-acylphosphatidylinositol (MNXM164725; biggM:dem2emgacpail_prot_cho)
- (phosphoethanolaminyl-dimannosyl),(phosphoethanolaminyl)-mannosyl-glucosaminyl-acylphosphatidylinositol (MNXM163986; biggM:em2emgacpail_prot_cho)
- H2O (WATER; mnx:WATER), H2O, charge 0, SMILES [H]O[H]

The same reaction in each source database:
- BiGG: H+ + Hexadecanoate (n-C16:0) + Deacylated-(phosphoethanolaminyl-dimannosyl),(phosphoethanolaminyl)-mannosyl-glucosaminyl-acylphosphatidylinositol = H2O H2O + (phosphoethanolaminyl-dimannosyl),(phosphoethanolaminyl)-mannosyl-glucosaminyl-acylphosphatidylinositol

Names: Glycophosphatidylinositol (GPI) deacylase, endoplasmic reticulum

Source identifiers: BiGG GPIDA2er_cho
MetaNetX MNXR100418
